Candidate Homo sapiens genes, from OCR of the figure and alias matching: PARL, PINK1, SIAH1, ARIH1, FTMT, NCOA4, RRBP1, HUWE1, MFN2, NBR1, TAX1BP1, MFN1, VDAC1, TBK1, OPTN

Caption: Overview of the mitophagy pathway. (A) PINK1-Parkin-mediated mitophagy. Under normal conditions, newly synthesized PINK1 translcates into IMM via the TOM/TIM complexes. PARL cleaves PINK1 at its transmembrane domains, and the cleaved PINK1 is subsequently degraded rapidly by the proteasome, and PINK1 maintains low protein levels. When mitochondria are damaged, PINK1 is unable to translocate to the IMM and is activated at the OMM. Accumulated PINK1 recruits and phosphorylates Parkin, which transforms to an activated E3 ubiquitin ligase through a series of structural remodeling cascade reactions to ubiquitinate many OMM proteins. These ubiquitinated substrates undergo further PINK1-dependent phosphorylation, creating feedforward amplification that recruits additional Parkin to mitochondria. This cascade enhances ubiquitin chain formation and recruits autophagy adaptors, leading to mitophagy. (B) Receptor-mediated mitophagy. Mitophagy receptors such as BNIP3, NIX, FUNDC1, FTMT, AMBRA1, MCL-1, BCL2L13, FKBP8, PHB2, NLRX1, and SAMM50 can directly bind to LC3 and GABARAP-family members at the phagophore membrane (created with BioRender.com)
Paper: Receptor-mediated mitophagy: a new target of neurodegenerative diseases. Junlan Yang, et al. Front Neurol. 2025 Nov 18;16(NA). PMC12669983, F2
Pathway figure: Mitophagy pathway
